MNXR131433: reaction in the MetaNetX namespace

Reaction: adenosine 3',5'-bisphosphate (MNXM1103458) + Unknown (MNXM1104963) = 3'-phosphoadenylyl sulfate (MNXM1104555) + beta-O-Benzyl-N-acetylglucosamine (MNXM167318)
Not balanced or not checked.
Compounds:
- adenosine 3',5'-bisphosphate (MNXM1103458; chebi:58343), C10H11N5O10P2, charge -4, SMILES NC1=NC=NC2=C1N=CN2[C@@H]1O[C@H](COP(=O)([O-])[O-])[C@@H](OP(=O)([O-])[O-])[C@H]1O
- Unknown (MNXM1104963; sabiorkM:7)
- 3'-phosphoadenylyl sulfate (MNXM1104555; chebi:58339), C10H11N5O13P2S, charge -4, SMILES NC1=NC=NC2=C1N=CN2[C@@H]1O[C@H](COP(=O)([O-])OS(=O)(=O)[O-])[C@@H](OP(=O)([O-])[O-])[C@H]1O
- beta-O-Benzyl-N-acetylglucosamine (MNXM167318; sabiorkM:27883)
EC numbers: 2.8.2

The same reaction in each source database:
- SABIO-RK 12671: 3'-Phosphoadenylyl sulfate + beta-O-Benzyl-N-acetylglucosamine = Unknown + Adenosine 3',5'-bisphosphate
